Pathway figure: Genomic Architecture of Adaptation to Larval Malnutrition Points to a Trade-off with Adult Starvation Resistance in Drosophila
Paper: The Genomic Architecture of Adaptation to Larval Malnutrition Points to a Trade-off with Adult Starvation Resistance in Drosophila. Tadeusz J. Kawecki, et al. Mol Biol Evol. 2021 Jul;38(7):2732-2749. PMC8233504, F7
Text mining of the figure suggests these Homo sapiens genes: STUB1, DENR, CDC37, CUL1, PDK1, RHEB, MOB4, TSC1, IDE, RICTOR, AKT1, FMR1, MYC

Caption: Signature of genomic and expression changes in the insulin signaling pathway. Gene network based on known interactions of genes from the Insulin signaling network obtained from FlyBase. Genes with associated candidate SNPs have a green outline; transcriptomic candidates are highlighted if down (blue) or upregulated (red) in Selected larvae relative to Controls (data from ). Symbol shape indicates the role of gene the gene in the pathway (core component, negative regulator, positive regulator), based on information from FlyBase.
